atrazine degradation II

Organisms with evidence: not recorded in this copy
Source: MetaCyc
The source copy stores no step order; order and directions below are inferred from shared metabolites.

Reaction steps:
1. atrazine + oxygen + a reduced unknown electron carrier => deethylsimazine + acetone + H2O + an oxidized unknown electron carrier (R462-RXN)
   enzyme: atrazine N-dealkylase, encoded by atrA
2. atrazine + oxygen + a reduced unknown electron carrier => deethylatrazine + acetaldehyde + H2O + an oxidized unknown electron carrier (R461-RXN)
   enzyme: atrazine monooxygenase, encoded by atrA

Genes (1): atrA

Identifier: PWY-5727
Pathway class: Atrazine Degradation
Expected taxonomic range: Pseudomonadota; Actinobacteria
